2-bromopalmitate
organism not stated, Comparative Toxicogenomics Database, MeSH C022776

2-bromopalmitate results in increased activity of protein:
- PPARA (PMID 16712844)
